EC 1.13.11.75: all-trans-8'-apo-beta-carotenal 15,15'-oxygenase (BRENDA)
Synonyms: ACO, apo-carotenoid oxygenase, apocarotenoid cleavage oxygenase, apocarotenoid oxygenase, apocarotenoid-15,15'-oxygenase, apocarotenoid-15-15'-oxygenase, carotenoid cleavage oxygenase, CCO, Diox1, More, sll1541

Boyd, J.; Gai, Y.; Nelson, K.M.; Lukiwski, E.; Talbot, J.; Loewen, M.K.; Owen, S.; Zaharia, L.I.; Cutler, A.J.; Abrams, S.R.; Loewen, M.C. Sesquiterpene-like inhibitors of a 9-cis-epoxycarotenoid dioxygenase regulating abscisic acid biosynthesis in higher plants (2009), Bioorg. Med. Chem., 17, 2902-2912.
Organisms: Synechocystis sp. PCC 6803
Protein: sll1541 (P74334) (strain PCC 6803)
Substrates and products: 9'-cis-neoxanthin + O2 -> ?; all-trans-(3R)-hydroxy-8'-apo-beta-carotenol + O2 -> ?
Variants: used as a homology model for 9-cis-epoxycarotenoid dioxygenase, EC 1.13.11.51
Names used: ACO; apocarotenoid-15,15'-oxygenase

Ruch, S.; Beyer, P.; Ernst, H.; Al-Babili, S. Retinal biosynthesis in Eubacteria: in vitro characterization of a novel carotenoid oxygenase from Synechocystis sp. PCC 6803 (2005), Mol. Microbiol., 55, 1015-1024.
Organisms: Synechocystis sp. PCC 6803
Protein: sll1541 (P74334)
Substrates and products: (3R)-3hydroxy-beta-apo-12'-carotenal + O2 -> (3R)-3-hydroxyretinal + ?; (3R)-3hydroxy-beta-apo-8'-carotenal + O2 -> (3R)-3-hydroxyretinal + apo-8',15'-apo-carotenedial; (3R)-3hydroxy-beta-apo-8'-carotenol + O2 -> (3R)-3-hydroxyretinal + apo-8',15'-apo-carotenedial; all-trans-beta-apo-8'-carotenal + O2 -> all-trans-retinal + apo-8'15'-apo-carotenedial (the cis-isomer is not a substrate); beta-apo-8'-carotenol + O2 -> retinal + apo-8',15'-apo-carotenedial; enzyme exhibits wide substrate specificity with respect to chain-lengths and functional end-groups
KM: 0.0014 mM for (3R)-3hydroxy-beta-apo-8'-carotenal (pH 7.0, 27°C); 0.0025 mM for all-trans-beta-apo-8'-carotenal (pH 7.0, 27°C); 0.0026 mM for (3R)-3hydroxy-beta-apo-12'-carotenal (pH 7.0, 27°C); 0.031 mM for (3R)-3hydroxy-beta-apo-8'-carotenol (pH 7.0, 27°C); 0.043 mM for beta-apo-8'-carotenol (pH 7.0, 27°C)
Names used: Diox1

Kloer, D.P.; Ruch, S.; Al-Babili, S.; Beyer, P.; Schulz, G.E. The structure of a retinal-forming carotenoid oxygenase (2005), Science, 308, 267-269.
Organisms: Synechocystis sp. PCC 6803
Protein: sll1541 (P74334)
Reaction and mechanism: all-trans-8'-apo-beta-carotenal + O2 = all-trans-retinal + (2E,4E,6E)-2,6-dimethylocta-2,4,6-trienedial (on binding, three consecutive double bonds of the carotenoid change from a straight all-trans to a cranked cis-trans-cis conformation. The remaining trans bond is located at the dioxygen-ligated Fe2+ and cleaved by oxygen)
Metals and ions: Fe2+ (enzyme contains an Fe2+-4-His arrangement at the axis of a seven-bladed beta-propeller chain fold covered by a dome formed by six large loops. The Fe2+ is accessible through a long nonpolar tunnel that holds a carotenoid derivative)
Crystal structure: enzyme contains an Fe2+-4-His arrangement at the axis of a seven-bladed beta-propeller chain fold covered by a dome formed by six large loops. The Fe2+ is accessible through a long nonpolar tunnel that holds a carotenoid derivative in one of the crystals. On binding, three consecutive double bonds of this carotenoid change from a straight all-trans to a cranked cis-trans-cis conformation. The remaining trans bond is located at the dioxygen-ligated Fe2+ and cleaved by oxygen
Cloning: expression in Escherichia coli

Scherzinger, D.; Ruch, S.; Kloer, D.P.; Wilde, A.; Al-Babili, S. Retinal is formed from apo-carotenoids in Nostoc sp. PCC7120: in vitro characterization of an apo-carotenoid oxygenase (2006), Biochem. J., 398, 361-369.
Organisms: Nostoc sp. PCC 7120 = FACHB-418
Protein: Q8YPB4
Substrates and products: (3R)-3hydroxy-beta-apo-12'-carotenal + O2 -> (3R)-3-hydroxy-retinal + ?; (3R)-3hydroxy-beta-apo-8'-carotenal + O2 -> (3R)-3-hydroxy-retinal + apo-8',15'-apo-carotenedial; (3R)-3hydroxy-beta-apo-8'-carotenol + O2 -> (3R)-3-hydroxy-retinal + apo-8',15'-apo-carotenedial; apo-10'-lycopenal + O2 -> acycloretinal + ?; apo-8'-lycopenal + O2 -> acycloretinal + ?; apo-8'-lycopenol + O2 -> acycloretinal + ?; beta-apo-10'-carotenal + O2 -> retinal + ?; beta-apo-8'-carotenal + O2 -> retinal + apo-8',15'-apo-carotenedial; beta-apo-8'-carotenol + O2 -> retinal + apo-8',15'-apo-carotenedial; enzyme exhibits a wide substrate specificity with respect to chain lengths and functional endgroups, converting beta-apo-carotenals, (3R)-3-hydroxy-beta-apocarotenals and the corresponding alcohols into retinal and (3R)-3-hydroxyretinal, respectively. Cleavage occurs at the C15-C15' double bond. No substrates: beta-apo-4'-carotenal, beta-apo-12'-carotenal
KM: 0.0021 mM for (3R)-3hydroxy-beta-apo-8'-carotenal (20°C, pH 6.8); 0.016 mM for beta-apo-8'-carotenal (20°C, pH 6.8); 0.017 mM for beta-apo-10'-carotenal (20°C, pH 6.8); 0.0245 mM for beta-apo-8'-carotenol (20°C, pH 6.8)
Localisation: membrane (monotopic membrane protein)
pH optimum: 6.8 (assay at)
Temperature optimum: 20 °C (assay at)
Names used: ACO; apo-carotenoid oxygenase

Scherzinger, D.; Scheffer, E.; Bar, C.; Ernst, H.; Al-Babili, S. The Mycobacterium tuberculosis ORF Rv0654 encodes a carotenoid oxygenase mediating central and excentric cleavage of conventional and aromatic carotenoids (2010), FEBS J., 277, 4662-4673.
Organisms: Mycobacterium tuberculosis, Mycobacterium tuberculosis H37Rv
Protein: Rv0654 (P9WPR5) [Mycobacterium tuberculosis, Mycobacterium tuberculosis H37Rv]
Substrates and products: 3,3'-dihydoxyisorenieratene + O2 -> ? (54% cleavage at C15-C15' double bond, 45% cleavage at the C13-C14 double bond) [Mycobacterium tuberculosis, Mycobacterium tuberculosis H37Rv]; 3-hydroxy-beta-apo-10'-carotenal + O2 -> ? (3% cleavage at C15-C15' double bond, 97% cleavage at the C13-C14 double bond) [Mycobacterium tuberculosis]; 3-hydroxy-beta-apo-8'-carotenal + O2 -> ? (95% cleavage at C15-C15' double bond, 5% cleavage at the C13-C14 double bond) [Mycobacterium tuberculosis]; beta-apo-10'-carotenal + O2 -> ? (79% cleavage at C13-C14 double bond, 20% cleavage at the C15-C15' double bond) [Mycobacterium tuberculosis, Mycobacterium tuberculosis H37Rv]; beta-apo-8'-carotenal + O2 -> ? (86% cleavage at C13-C14 double bond, 14% cleavage at the C15-C15' double bond) [Mycobacterium tuberculosis, Mycobacterium tuberculosis H37Rv]; beta-carotene + O2 -> retinal + beta-apo-14'-carotenal + beta-apo-13-carotenone (30% cleavage at C13-C14 double bond, 69% cleavage at the C15-C15' double bond) [Mycobacterium tuberculosis]; lutein + O2 -> ? (54% cleavage at C15-C15' double bond, 45% cleavage at the C13-C14 double bond) [Mycobacterium tuberculosis]; MtCCO cleaves the central C15-C15' and an excentric double bond at the C13-C14 position. The preference for each of the cleavage positions is determined by the hydroxylation and the nature of the ionone ring [Mycobacterium tuberculosis, Mycobacterium tuberculosis H37Rv]; zeaxanthin + O2 -> ? (83% cleavage at C15-C15' double bond, 17% cleavage at the C13-C14 double bond) [Mycobacterium tuberculosis, Mycobacterium tuberculosis H37Rv]
KM: 0.00415 mM for beta-apo-8'-carotenal (pH 7.9, 28°C) [Mycobacterium tuberculosis]; 0.0219 mM for 3-hydroxy-beta-apo-8'-carotenal (pH 7.9, 28°C) [Mycobacterium tuberculosis]; 0.0294 mM for beta-apo-10'-carotenal (pH 7.9, 28°C) [Mycobacterium tuberculosis]; 0.0438 mM for 3-hydroxy-beta-apo-10'-carotenal (pH 7.9, 28°C) [Mycobacterium tuberculosis]
kcat: 392 s-1 for beta-apo-8'-carotenal (pH 7.9, 28°C) [Mycobacterium tuberculosis]; 561 s-1 for beta-apo-10'-carotenal (pH 7.9, 28°C) [Mycobacterium tuberculosis]; 764 s-1 for 3-hydroxy-beta-apo-10'-carotenal (pH 7.9, 28°C) [Mycobacterium tuberculosis]; 1307 s-1 for 3-hydroxy-beta-apo-8'-carotenal (pH 7.9, 28°C) [Mycobacterium tuberculosis]
Names used: carotenoid cleavage oxygenase [Mycobacterium tuberculosis]; CCO [Mycobacterium tuberculosis]

Walter, M.H.; Floss, D.S.; Strack, D. Apocarotenoids: hormones, mycorrhizal metabolites and aroma volatiles (2010), Planta, 232, 1-17.
Organisms: Synechocystis sp.
Natural substrates and products: the substrate specificity of the enzyme is unique in that it cleaves only all-trans apocarotenoids of different chain lengths, but not C40 beta-carotene to yield all-trans C20 retinal or its derivatives
Function: evolution (plant CCD1 enzymes and the NosCCD might have evolved into ACOs without losing their ability to cleave C40 carotenoids); importance of sequential cleavage reactions of C40 carotenoid precursors, the apocarotenoid cleavage oxygenase, ACO, nature of several carotenoid cleavage oxygenases and the topic of compartmentation. ACO belongs to an outgroup of the CCO enzyme family, but in the mycorrhizal root system suggest CCD1 to preferentially act as an apocarotenoid oxygenase, ACO, in planta cleaving C27 and perhaps other apocarotenoids, enzyme parameters, overview; physiological function (role of CCD1 as an ACO of C27 apocarotenoid intermediates, following their predicted export from plastid to cytosol)
Localisation: chloroplast; cytosol
Subunits: three-dimensional structure analysis
Crystal structure: three-dimensional structure analysis
Cloning: DNA and amino acid sequence determination and analysis, phylogenetic tree
Names used: ACO; apocarotenoid cleavage oxygenase; apocarotenoid-15-15'-oxygenase; ACO belongs to an outgroup of the CCO enzyme family

Sui, X.; Kiser, P.D.; Che, T.; Carey, P.R.; Golczak, M.; Shi, W.; von Lintig, J.; Palczewski, K. Analysis of carotenoid isomerase activity in a prototypical carotenoid cleavage enzyme, apocarotenoid oxygenase (ACO) (2014), J. Biol. Chem., 289, 12286-12299 .
Organisms: Synechocystis sp. PCC 6803
Protein: sll1541 (P74334)
Reaction and mechanism: all-trans-8'-apo-beta-carotenal + O2 = all-trans-retinal + (2E,4E,6E)-2,6-dimethylocta-2,4,6-trienedial (the enzyme utilizes a non-heme iron center to oxidatively cleave a carbon-carbon double bond of a carotenoid substrate)
Natural substrates and products: all-trans-8'-apocarotenol + O2 -> all-trans-retinal + (2E,4E,6E)-8-hydroxy-2,6-dimethylocta-2,4,6-trienal
Substrates and products: all-trans-8'-apo-beta-carotenol + O2 -> all-trans-retinal + (2E,4E,6E)-8-hydroxy-2,6-dimethylocta-2,4,6-trienal; enzyme ACO exclusively produces all-trans-retinal from all-trans-apo-8'-carotenol. ACO cleaves but does not isomerize all-trans-8'-apocarotenol. Raman spectroscopic study, overview. During the entire reaction, spectroscopic signals for 13-cis-retinal or the 13,14'-di-cis-8-apocarotenol intermediate are not detected
Inhibitors (-): CHAPS (slight inhibition); CYMAL-4 (slight inhibition); hexaethylene glycol monooctyl ether (strongly inhibits ACO activity even at concentrations below its critical micelle concentration); the enzyme ACO is inhibited by linear polyoxyethylene detergents, mechanism, overview. ACO crystallization strongly inhibits the apocarotenoid oxygenase activity of the enzyme. PEG 3350 has little influence on enzyme activity up to a concentration of10% w/v; tetraethylene glycol monooctyl ether (strongly inhibits ACO activity even at concentrations below its critical micelle concentration)
KM: steady-state kinetics, Michaelis-Menten kinetics; 0.121 mM for all-trans-8'-apo-beta-carotenal (recombinant enzyme, pH 7.0, 28°C); 0.127 mM for all-trans-8'-apo-beta-carotenal (recombinant enzyme, pH 7.0, 28°C, in presence of 0.1 CMC C8E6)
Specific activity: 0.47 µmol/min/mg (purified recombinant enzyme, pH 7.0, 28°C)
Function: evolution (ACO is a classical non-isomerizing member of the carotenoid cleavage enzyme (CCE) family); active site structure, overview
pH optimum: 7 (assay at)
Temperature optimum: 28 °C (assay at)
Crystal structure: native enzyme in the absence of apocarotenoid substrate, hanging drop vapor diffusion method, mixing of 0.001 ml of 10 mg/ml protein in 25 mM HEPES-NaOH, pH 7.0, 1 mM dithiothreitol, and 0.8% w/v hexaethylene glycol monooctyl ether or 0.02% w/v Triton X-100, with 0.001 ml of reservoir solution containing 0.1 M BTP-HCl, pH 6.0, 2223% w/v PEG 3350, 0.2 M NH4Cl, and 1 mM MnCl2, 8°C, 3-4 days, X-ray diffraction structure determination and analysis. ACO crystallization strongly inhibits the apocarotenoid oxygenase activity of the enzyme
Cloning: gene sll1541, recombinant expression in Escherichia coli strain BL21
Purification: recombinant enzyme from Escherichia coli strain BL21 by ammonium sulfate fractionation and gel filtration
Names used: ACO; apocarotenoid oxygenase; sll1541

Sui, X.; Farquhar, E.R.; Hill, H.E.; von Lintig, J.; Shi, W.; Kiser, P.D. Preparation and characterization of metal-substituted carotenoid cleavage oxygenases (2018), J. Biol. Inorg. Chem., 23, 887-901 .
Organisms: Synechocystis sp. PCC 6803
Protein: sll1541 (P74334)
Natural substrates and products: all-trans-8'-apo-beta-carotenal + O2 -> all-trans-retinal + 8'-hydroxy-15'-apocarotenal
Metals and ions: Co2+ (the enzyme binds cobalt with the highest affinity); Cu2+ (copper can occupy the enzyme metal binding site); Fe2+ (iron can occupy the enzyme metal binding site and is able to support the enzyme's catalytic activity)
Subunits: x * 50000, SDS-PAGE
Crystal structure: hanging drop vapor diffusion method, using 0.1 mM Bis-tris propane-HCl, pH 6.0, 18-22% (w/v) sodium polyacrylate 2100, and 0.2 M NaCl
Names used: ACO; apocarotenoid oxygenase